YER160C (SGD:S000000962)
GO-CAM causal activity model. Organism: Saccharomyces cerevisiae S288C.

Annotated activities:
- YER160C has DNA-directed DNA polymerase activity [PMID 9582191]
- YER160C has RNA binding [PMID 9582191]
- YER160C has RNA nuclease activity [PMID 9582191]
- YER160C has RNA-directed DNA polymerase activity [PMID 9582191]
- YER160C acts in retrotransposition [PMID 9582191]
- YER160C has peptidase activity [PMID 9582191]
- YER160C has zinc ion binding [PMID 30358795]
Other statements:
- YER160C (located in nucleus) [PMID 9448009]
- YER160C (located in retrotransposon nucleocapsid) [PMID 9582191]